Regulon: blr3394 regulon
Species: Bradyrhizobium japonicum USDA 110
Database: RegPrecise 3
Biological process: Sugar utilization
Regulator family: LacI
Regulator locus tag: blr3394
Regulog: blr3394 - Rhizobiales
Regulator type: Transcription factor
Size: 6 genes in 1 operons
Method: comparative genomics reconstruction; positions are relative to the first gene's start codon

Regulated operons:
Operon blr3389-blr3390-blr3391-COG0673-COG3828-blr3394
  Site: TTTTAGTTGCGCACCTCAAA at -69 (score 6.9)
  blr3389: Sugar ABC transporter, substrate-binding protein
  blr3390: Sugar ABC transporter, transmembrane component
  blr3391: Sugar ABC transporter, transmembrane component
  COG0673 (blr3392): Predicted dehydrogenases and related proteins
  COG3828 (blr3393): hypothetical protein
  blr3394: Transcriptional regulator, LacI family
